Complement activation and involvement during alcoholic liver disease
PMC6109707

Text mining of the figure suggests these Homo sapiens genes: C3, C2, C4B, C5, TNF
